Curcumin (part 6 of 6)
Rattus norvegicus, Comparative Toxicogenomics Database, MeSH D003474

- Curcumin analog inhibits the reaction [Copper Sulfate results in increased negative regulation of superoxide dismutase activity], in Kidney (PMID 30431687)
- Curcumin inhibits the reaction [Doxorubicin results in increased negative regulation of superoxide dismutase activity], in Heart (PMID 29315967)
- Curcumin inhibits the reaction [Ketamine results in increased negative regulation of superoxide dismutase activity], in PC12 Cells (PMID 36305173)
- Curcumin inhibits the reaction [Ketamine results in increased negative regulation of superoxide dismutase activity], in Cerebral Cortex (PMID 36305173)
- Curcumin inhibits the reaction [Ketamine results in increased negative regulation of superoxide dismutase activity], in Hippocampus (PMID 36305173)
- Curcumin inhibits the reaction [[Mercuric Chloride results in increased abundance of Mercury] which results in increased negative regulation of superoxide dismutase activity], in Liver (PMID 27837179)
- [Zinc binds to Curcumin] inhibits the reaction [Acetic Acid affects negative regulation of superoxide dismutase activity], in Gastric Mucosa (PMID 23933360)
- Curcumin results in increased negative regulation of type IV hypersensitivity, in Blood (PMID 20332010)
- Curcumin inhibits the reaction [Gentamicins results in increased negative regulation of urea catabolic process], in Blood, Serum (PMID 38056816)
- Curcumin inhibits the reaction [bisphenol A results in decreased neurogenesis], in Hippocampus (PMID 25963729)
- [Curcumin co-treated with Lithium Chloride] inhibits the reaction [bisphenol A results in decreased neuron differentiation], in Neural Stem Cells, Cells, Cultured (PMID 25963729)
- Curcumin inhibits the reaction [bisphenol A results in decreased neuron differentiation], in Neural Stem Cells, Cells, Cultured (PMID 25963729)
- DKK1 protein inhibits the reaction [Curcumin inhibits the reaction [bisphenol A results in decreased neuron differentiation]], in Neural Stem Cells, Cells, Cultured (PMID 25963729)
- Curcumin inhibits the reaction [sodium arsenite results in decreased neuron projection morphogenesis], in Hippocampus, Neurons, Cells, Cultured (PMID 29723552)
- Curcumin results in decreased neutrophil homeostasis, in Blood (PMID 20332010)
- Curcumin inhibits the reaction [Colistin results in increased nitric oxide biosynthetic process], in Brain (PMID 30138604)
- Curcumin inhibits the reaction [Colistin results in increased nitric oxide biosynthetic process], in Kidney (PMID 30138604)
- Curcumin inhibits the reaction [[decamethrin affects nitric oxide biosynthetic process] which results in increased abundance of Nitric Oxide], in Kidney (PMID 31454128)
- Curcumin inhibits the reaction [Streptozocin results in increased nitric oxide biosynthetic process], in Serum (PMID 24760747)
- [Sitagliptin Phosphate co-treated with Curcumin] inhibits the reaction [[decamethrin affects nitric oxide biosynthetic process] which results in increased abundance of Nitric Oxide], in Kidney (PMID 31454128)
- Curcumin inhibits the reaction [[Acetaminophen affects nitric oxide metabolic process] which results in increased abundance of Nitric Oxide], in Liver (PMID 33350580)
- Curcumin inhibits the reaction [[[boldenone undecylenate results in increased abundance of boldenone] which affects nitric oxide metabolic process] which results in increased abundance of Nitric Oxide], in Prefrontal Cortex (PMID 34719837)
- Curcumin inhibits the reaction [[Rotenone affects norepinephrine metabolic process] which results in decreased abundance of Norepinephrine], in Brain (PMID 34042043)
- Curcumin inhibits the reaction [[Lipopolysaccharides co-treated with Tobacco Smoke Pollution] results in decreased nuclear membrane organization], in Muscle, Skeletal (PMID 28951138)
- Curcumin inhibits the reaction [nonylphenol results in decreased ossification], in Fetus (PMID 34219512)
- Curcumin inhibits the reaction [sodium arsenite results in increased ovarian follicle atresia], in Ovary (PMID 31199764)
- Curcumin inhibits the reaction [sodium arsenite results in decreased peroxidase activity], in Uterus (PMID 31199764)
- Curcumin inhibits the reaction [Diclofenac results in increased pH reduction], in Stomach (PMID 28733234)
- Curcumin inhibits the reaction [Diclofenac results in increased pH reduction], in Intestine, Small (PMID 28733234)
- Curcumin inhibits the reaction [nonylphenol results in decreased placenta development], in Fetus (PMID 34219512)
- Curcumin inhibits the reaction [Carbon Tetrachloride affects positive regulation of angiogenesis], in Liver (PMID 23845850)
- Curcumin analog inhibits the reaction [Copper Sulfate results in increased positive regulation of apoptotic DNA fragmentation], in Kidney (PMID 30431687)
- Curcumin analog inhibits the reaction [Rotenone results in increased positive regulation of apoptotic DNA fragmentation], in Dopaminergic Neurons, Cell Line (PMID 27535828)
- Curcumin inhibits the reaction [Copper Sulfate results in increased positive regulation of apoptotic DNA fragmentation], in Kidney (PMID 30431687)
- Curcumin inhibits the reaction [AGT protein modified form results in increased positive regulation of apoptotic process], in Myocytes, Cardiac, Cells, Cultured (PMID 26612707)
- Curcumin inhibits the reaction [Doxorubicin results in increased positive regulation of apoptotic process], in Heart (PMID 29315967)
- Curcumin inhibits the reaction [fenpropathrin results in increased positive regulation of apoptotic process], in Lung (PMID 38369055)
- Curcumin inhibits the reaction [Ketamine results in increased positive regulation of apoptotic process], in PC12 Cells (PMID 36305173)
- Curcumin inhibits the reaction [maleic acid affects positive regulation of apoptotic process], in Kidney Tubules (PMID 25119790)
- Curcumin inhibits the reaction [[Mercuric Chloride results in increased abundance of Mercury] which results in increased positive regulation of apoptotic process], in Liver (PMID 27837179)
- Curcumin results in increased positive regulation of apoptotic process, in PC12 Cells (PMID 36305173)
- carboxymethyl-chitosan analog promotes the reaction [Curcumin results in increased positive regulation of cardiac muscle hypertrophy], in Heart (PMID 26612707)
- Curcumin inhibits the reaction [AGT protein modified form results in increased positive regulation of cardiac muscle hypertrophy], in Myocytes, Cardiac, Cells, Cultured (PMID 26612707)
- Curcumin results in decreased positive regulation of cardiac muscle hypertrophy, in Heart (PMID 26612707)
- Curcumin results in increased positive regulation of cell death, in Neuroglia, Cell Line, Tumor (PMID 23628706)
- Curcumin results in decreased positive regulation of cell population proliferation, in Neuroglia, Cell Line, Tumor (PMID 23628706)
- Curcumin analog inhibits the reaction [Glucose results in increased positive regulation of collagen biosynthetic process], in Myocytes, Cardiac, Cell Line (PMID 28700904)
- Curcumin analog inhibits the reaction [Glucose results in increased positive regulation of collagen biosynthetic process], in Kidney, Cell Line (PMID 28700904)
- Curcumin inhibits the reaction [Glucose results in increased positive regulation of collagen biosynthetic process], in Kidney, Cell Line (PMID 28700904)
- Curcumin inhibits the reaction [methylmercuric chloride results in increased positive regulation of cytolysis], in Astrocytes, Cells, Cultured (PMID 31330227)
- Curcumin inhibits the reaction [Diclofenac results in decreased positive regulation of eating behavior] (PMID 28733234)
- Curcumin inhibits the reaction [Carbon Tetrachloride affects positive regulation of hepatic stellate cell activation], in Liver (PMID 23845850)
- Curcumin results in decreased positive regulation of hepatic stellate cell proliferation, in Hepatic Stellate Cells, Cell Line (PMID 27363783)
- Curcumin results in increased positive regulation of intestinal epithelial structure maintenance, in Intestine, Small, Intestinal Mucosa (PMID 34453990)
- [Curcumin co-treated with Polylactic Acid-Polyglycolic Acid Copolymer] inhibits the reaction [sodium arsenite inhibits the reaction [keyhole-limpet hemocyanin results in increased positive regulation of isotype switching to IgG isotypes]], in Serum (PMID 23747587)
- Curcumin inhibits the reaction [sodium arsenite inhibits the reaction [keyhole-limpet hemocyanin results in increased positive regulation of isotype switching to IgG isotypes]], in Serum (PMID 23747587)
- Curcumin results in increased positive regulation of lymphocyte proliferation, in Blood (PMID 20332010)
- Curcumin inhibits the reaction [Antigen-Antibody Complex results in increased positive regulation of mast cell degranulation], in Mast Cells, Cell Line, Tumor (PMID 25451590)
- Curcumin results in increased positive regulation of mononuclear cell proliferation, in Blood (PMID 20332010)
- Curcumin analog inhibits the reaction [Rotenone results in increased positive regulation of necrotic cell death], in Dopaminergic Neurons, Cell Line (PMID 27535828)
- Curcumin inhibits the reaction [Cyclophosphamide results in increased positive regulation of necrotic cell death], in Urinary Bladder, Epithelium (PMID 37955270)
- Curcumin inhibits the reaction [Rotenone results in increased positive regulation of necrotic cell death], in Dopaminergic Neurons, Cell Line (PMID 27535828)
- Curcumin analog inhibits the reaction [Rotenone results in increased positive regulation of neuron apoptotic process], in Dopaminergic Neurons, Cell Line (PMID 27535828)
- Curcumin inhibits the reaction [Ketamine results in increased positive regulation of neuron death], in CA1 Region, Hippocampal (PMID 36305173)
- Curcumin inhibits the reaction [Ketamine results in increased positive regulation of neuron death], in CA3 Region, Hippocampal (PMID 36305173)
- Curcumin results in increased positive regulation of neuron death, in CA1 Region, Hippocampal (PMID 36305173)
- Curcumin analog inhibits the reaction [Glucose results in increased positive regulation of p38MAPK cascade], in Myocytes, Cardiac, Cell Line (PMID 28700904)
- Curcumin analog inhibits the reaction [Glucose results in increased positive regulation of p38MAPK cascade], in Kidney, Cell Line (PMID 28700904)
- Curcumin inhibits the reaction [Glucose results in increased positive regulation of p38MAPK cascade], in Myocytes, Cardiac, Cell Line (PMID 28700904)
- Curcumin inhibits the reaction [sodium arsenite affects positive regulation of phosphatase activity], in Plasma (PMID 18809455)
- Curcumin results in increased positive regulation of protein import into nucleus, in Astrocytes, Cells, Cultured (PMID 31330227)
- [Curcumin results in increased positive regulation of protein import into nucleus] which affects the localization of NFE2L2 protein, in Astrocytes, Cells, Cultured (PMID 31330227)
- Curcumin results in increased positive regulation of protein localization to nucleus, in PC12 Cells (PMID 36305173)
- [Curcumin results in increased positive regulation of protein localization to nucleus] which affects the localization of NFE2L2 protein, in PC12 Cells (PMID 36305173)
- Chitosan promotes the reaction [Curcumin inhibits the reaction [fenpropathrin results in increased positive regulation of reactive oxygen species biosynthetic process]], in Lung (PMID 38369055)
- Curcumin inhibits the reaction [1-Methyl-4-phenylpyridinium results in increased positive regulation of reactive oxygen species biosynthetic process], in PC12 Cells (PMID 29209088)
- Curcumin inhibits the reaction [fenpropathrin results in increased positive regulation of reactive oxygen species biosynthetic process], in Lung (PMID 38369055)
- Curcumin inhibits the reaction [[Mercuric Chloride results in increased abundance of Mercury] which results in increased positive regulation of reactive oxygen species biosynthetic process], in Liver (PMID 27837179)
- Curcumin inhibits the reaction [methylmercuric chloride results in increased positive regulation of reactive oxygen species biosynthetic process], in Astrocytes, Cells, Cultured (PMID 31330227)
- Curcumin results in decreased positive regulation of release of cytochrome c from mitochondria, in Heart (PMID 26612707)
- [Curcumin co-treated with Polylactic Acid-Polyglycolic Acid Copolymer] inhibits the reaction [sodium arsenite inhibits the reaction [keyhole-limpet hemocyanin results in increased positive regulation of T cell activation]], in Spleen, Lymphocytes (PMID 23747587)
- [Curcumin co-treated with Polylactic Acid-Polyglycolic Acid Copolymer] inhibits the reaction [sodium arsenite inhibits the reaction [Mitogens results in increased positive regulation of T cell activation]], in Spleen, Lymphocytes (PMID 23747587)
- [Curcumin co-treated with Polylactic Acid-Polyglycolic Acid Copolymer] inhibits the reaction [sodium arsenite inhibits the reaction [keyhole-limpet hemocyanin results in increased positive regulation of type IV hypersensitivity]], in Foot (PMID 23747587)
- Curcumin inhibits the reaction [[Lamotrigine affects progesterone metabolic process] which results in increased abundance of Progesterone], in Serum (PMID 38050455)
- [Arsenic Trioxide co-treated with Curcumin] inhibits the reaction [[Cisplatin results in increased protein hydroxylation] which results in increased abundance of Hydroxyproline], in Kidney (PMID 31612257)
- Curcumin inhibits the reaction [[Cisplatin results in increased protein hydroxylation] which results in increased abundance of Hydroxyproline], in Kidney (PMID 31612257)
- Curcumin inhibits the reaction [Streptozocin results in increased protein modification process], in Pancreas (PMID 25541178)
- Curcumin analog inhibits the reaction [Rotenone results in increased protein oxidation], in Dopaminergic Neurons, Cell Line (PMID 27535828)
- Curcumin inhibits the reaction [Doxorubicin results in increased protein oxidation], in Heart (PMID 29315967)
- Curcumin inhibits the reaction [Rotenone results in increased protein oxidation], in Dopaminergic Neurons, Cell Line (PMID 27535828)
- Curcumin results in decreased proton-transporting ATPase activity, rotational mechanism, in Brain, Mitochondria (PMID 10882397)
- Curcumin inhibits the reaction [[Lipopolysaccharides co-treated with Tobacco Smoke Pollution] results in decreased P-type calcium transporter activity], in Muscle, Skeletal, Mitochondria (PMID 28951138)
- Curcumin inhibits the reaction [[Lipopolysaccharides co-treated with Tobacco Smoke Pollution] results in decreased P-type sodium:potassium-exchanging transporter activity], in Muscle, Skeletal, Mitochondria (PMID 28951138)
- Curcumin analog inhibits the reaction [APP protein modified form results in increased reactive oxygen species biosynthetic process], in PC12 Cells (PMID 30946834)
- Curcumin inhibits the reaction [APP protein modified form results in increased reactive oxygen species biosynthetic process], in PC12 Cells (PMID 30946834)
- Curcumin inhibits the reaction [Diethylhexyl Phthalate results in increased reactive oxygen species biosynthetic process], in Testis (PMID 26361869)
- Curcumin inhibits the reaction [sodium arsenite results in increased reactive oxygen species biosynthetic process], in Corpus Striatum (PMID 27966075)
- Curcumin inhibits the reaction [[[Cadmium Chloride results in increased abundance of Cadmium] which results in increased reactive oxygen species metabolic process] which results in increased abundance of Reactive Oxygen Species], in Testis (PMID 38841432)
- Curcumin inhibits the reaction [Fructose results in increased reactive oxygen species metabolic process], in Aorta (PMID 25268984)
- Curcumin inhibits the reaction [sodium arsenite results in increased reactive oxygen species metabolic process], in Brain, Frontal Lobe (PMID 24952339)
- Curcumin inhibits the reaction [sodium arsenite results in increased reactive oxygen species metabolic process], in Brain, Hippocampus (PMID 24952339)
- Curcumin affects regulation of cellular response to drug, in Microsomes, Liver (PMID 38401715)
- [Curcumin affects regulation of cellular response to drug] which results in decreased metabolism of Ticagrelor, in Microsomes, Liver (PMID 38401715)
- [[Curcumin affects regulation of cellular response to drug] which results in decreased metabolism of Ticagrelor] which results in decreased abundance of AR C124910XX, in Microsomes, Liver (PMID 38401715)
- Curcumin inhibits the reaction [Acrylamide affects regulation of cytosolic calcium ion concentration], in Cerebellum (PMID 25199698)
- Curcumin inhibits the reaction [sodium arsenite affects regulation of mitochondrial membrane potential], in Brain, Frontal Lobe (PMID 24952339)
- Curcumin inhibits the reaction [sodium arsenite affects regulation of mitochondrial membrane potential], in Brain, Hippocampus (PMID 24952339)
- Curcumin inhibits the reaction [sodium arsenite affects regulation of mitochondrial membrane potential], in Corpus Striatum (PMID 27966075)
- Curcumin inhibits the reaction [Streptozocin affects regulation of mitochondrial membrane potential], in Pancreas (PMID 25541178)
- Curcumin inhibits the reaction [Streptozocin results in decreased release of cytochrome c from mitochondria], in Pancreas (PMID 25541178)
- Curcumin inhibits the reaction [maleic acid affects renal control of peripheral vascular resistance involved in regulation of systemic arterial blood pressure], in Kidney (PMID 25119790)
- Curcumin results in decreased response to antineoplastic agent, in Heart (PMID 29315967)
- [Curcumin results in decreased response to antineoplastic agent] which results in decreased susceptibility to Doxorubicin, in Heart (PMID 29315967)
- Curcumin results in decreased response to lipopolysaccharide, in Lung (PMID 29480285)
- [Zinc binds to Curcumin] inhibits the reaction [Acetic Acid results in increased response to oxidative stress], in Gastric Mucosa (PMID 23933360)
- Curcumin inhibits the reaction [sodium arsenite affects response to sodium arsenite], in Liver (PMID 18809455)
- Curcumin inhibits the reaction [sodium arsenite affects response to sodium arsenite], in Plasma (PMID 18809455)
- Curcumin inhibits the reaction [[[boldenone undecylenate results in increased abundance of boldenone] which affects serotonin metabolic process] which results in decreased abundance of Serotonin], in Prefrontal Cortex (PMID 34719837)
- Curcumin inhibits the reaction [[Rotenone affects serotonin metabolic process] which results in decreased abundance of Serotonin], in Brain (PMID 34042043)
- Curcumin inhibits the reaction [[Cyclosporine results in increased site of double-strand break] which results in increased abundance of 8-Hydroxy-2'-Deoxyguanosine], in Testis (PMID 32569592)
- Curcumin inhibits the reaction [[Lipopolysaccharides co-treated with Tobacco Smoke Pollution] results in increased skeletal muscle atrophy], in Muscle, Skeletal (PMID 28951138)
- Curcumin inhibits the reaction [[Cadmium Chloride results in increased abundance of Cadmium] which results in decreased spermatogenesis], in Epididymis (PMID 38841432)
- Curcumin inhibits the reaction [sodium arsenite affects steroid biosynthetic process], in Ovary (PMID 31199764)
- Curcumin inhibits the reaction [[Lipopolysaccharides co-treated with Tobacco Smoke Pollution] results in decreased succinate dehydrogenase activity], in Muscle, Skeletal, Mitochondria (PMID 28951138)
- Curcumin inhibits the reaction [Rotenone results in decreased succinate dehydrogenase (ubiquinone) activity], in Brain (PMID 34042043)
- Curcumin inhibits the reaction [sodium arsenite results in decreased succinate dehydrogenase (ubiquinone) activity], in Brain, Frontal Lobe (PMID 24952339)
- Curcumin inhibits the reaction [sodium arsenite results in decreased succinate dehydrogenase (ubiquinone) activity], in Brain, Hippocampus (PMID 24952339)
- Curcumin results in decreased succinate dehydrogenase (ubiquinone) activity, in Brain (PMID 34042043)
- Curcumin analog inhibits the reaction [APP protein modified form results in decreased superoxide dismutase activity], in PC12 Cells (PMID 30946834)
- Curcumin analog inhibits the reaction [sodium arsenite results in decreased superoxide dismutase activity], in Liver (PMID 24347089)
- [Curcumin co-treated with alpha-Tocopherol] inhibits the reaction [Chlorpyrifos results in decreased superoxide dismutase activity], in Lung (PMID 25233897)
- Curcumin inhibits the reaction [Acetaminophen results in decreased superoxide dismutase activity], in Plasma (PMID 20804811)
- Curcumin inhibits the reaction [Acetaminophen results in decreased superoxide dismutase activity], in Liver (PMID 20804811, 33350580)
- Curcumin inhibits the reaction [Acetaminophen results in decreased superoxide dismutase activity], in Kidney (PMID 20804811)
- Curcumin inhibits the reaction [Acetaminophen results in decreased superoxide dismutase activity], in Lung (PMID 20804811)
- Curcumin inhibits the reaction [Acetaminophen results in decreased superoxide dismutase activity], in Brain (PMID 20804811)
- Curcumin inhibits the reaction [Acetaminophen results in decreased superoxide dismutase activity], in Heart (PMID 20804811)
- Curcumin inhibits the reaction [Acetaminophen results in decreased superoxide dismutase activity], in Testis (PMID 20804811)
- Curcumin inhibits the reaction [APP protein modified form results in decreased superoxide dismutase activity], in PC12 Cells (PMID 30946834)
- Curcumin inhibits the reaction [[Cadmium Chloride results in increased abundance of Cadmium] which results in decreased superoxide dismutase activity], in Testis (PMID 38841432)
- Curcumin inhibits the reaction [Chlorpyrifos results in decreased superoxide dismutase activity], in Lung (PMID 25233897)
- Curcumin inhibits the reaction [[Copper Sulfate results in increased abundance of Copper] which results in decreased superoxide dismutase activity], in Cerebral Cortex (PMID 34577062)
- Curcumin inhibits the reaction [decamethrin results in decreased superoxide dismutase activity], in Kidney (PMID 31454128)
- Curcumin inhibits the reaction [Fenitrothion results in decreased superoxide dismutase activity], in Liver (PMID 34802538)
- Curcumin inhibits the reaction [Paraquat results in decreased superoxide dismutase activity], in Liver (PMID 25169090)
- Curcumin inhibits the reaction [Rotenone results in decreased superoxide dismutase activity], in Brain (PMID 34042043)
- Curcumin inhibits the reaction [sodium arsenite results in decreased superoxide dismutase activity], in Liver (PMID 24347089)
- Curcumin inhibits the reaction [sodium arsenite results in decreased superoxide dismutase activity], in Uterus (PMID 31199764)
- Curcumin inhibits the reaction [Tartrazine results in decreased superoxide dismutase activity] (PMID 28239801)
- Curcumin inhibits the reaction [Thioacetamide results in decreased superoxide dismutase activity], in Liver (PMID 32718261)
- Curcumin results in decreased superoxide dismutase activity, in Brain (PMID 34042043)
- pomegranate fruit rind promotes the reaction [Curcumin inhibits the reaction [Thioacetamide results in decreased superoxide dismutase activity]], in Liver (PMID 32718261)
- [Sitagliptin Phosphate co-treated with Curcumin] inhibits the reaction [decamethrin results in decreased superoxide dismutase activity], in Kidney (PMID 31454128)
- Curcumin inhibits the reaction [Doxorubicin results in increased superoxide-generating NADPH oxidase activity], in Heart (PMID 34047412)
- Curcumin inhibits the reaction [sodium arsenite results in decreased synapse], in Corpus Striatum (PMID 27966075)
- Curcumin inhibits the reaction [[boldenone undecylenate results in increased abundance of boldenone] which results in increased territorial aggressive behavior] (PMID 34719837)
- Curcumin inhibits the reaction [Diethylhexyl Phthalate results in decreased testosterone biosynthetic process], in Testis (PMID 26361869)
- Curcumin inhibits the reaction [[Lamotrigine affects testosterone biosynthetic process] which results in increased abundance of Testosterone], in Serum (PMID 38050455)
- Curcumin inhibits the reaction [Streptozocin results in increased triglyceride biosynthetic process], in Serum (PMID 24760747)
- Curcumin results in decreased triglyceride biosynthetic process, in Hepatocytes, Cell Line (PMID 27208389)
- Curcumin affects triglyceride homeostasis, in Plasma (PMID 18809455)
- Curcumin inhibits the reaction [sodium arsenite affects triglyceride homeostasis], in Plasma (PMID 18809455)
- Curcumin inhibits the reaction [[Lamotrigine affects triglyceride metabolic process] which results in increased abundance of Triglycerides], in Serum (PMID 38050455)
- Curcumin inhibits the reaction [[Tartrazine affects triglyceride metabolic process] which results in increased abundance of Triglycerides], in Serum (PMID 28239801)
- Curcumin inhibits the reaction [sodium arsenite results in decreased ubiquinol-cytochrome-c reductase activity], in Brain, Hippocampus (PMID 24952339)
- Curcumin inhibits the reaction [sodium arsenite results in decreased ubiquinol-cytochrome-c reductase activity], in Brain, Frontal Lobe (PMID 24952339)
- [Curcumin analog co-treated with Hydrogels] inhibits the reaction [Aflatoxin B1 results in increased urate biosynthetic process] (PMID 27288928)
- [Curcumin analog co-treated with Hydrogels] results in decreased urate biosynthetic process (PMID 27288928)
- Curcumin inhibits the reaction [Colistin results in increased urate biosynthetic process], in Serum (PMID 30138604)
- Curcumin inhibits the reaction [[decamethrin affects urate biosynthetic process] which results in increased abundance of Uric Acid], in Serum (PMID 31454128)
- Curcumin inhibits the reaction [Gentamicins results in increased urate biosynthetic process], in Blood, Serum (PMID 38056816)
- [Sitagliptin Phosphate co-treated with Curcumin] inhibits the reaction [[decamethrin affects urate biosynthetic process] which results in increased abundance of Uric Acid], in Serum (PMID 31454128)
- Curcumin affects urate metabolic process, in Plasma (PMID 18809455)
- [Curcumin analog co-treated with Hydrogels] affects urate metabolic process (PMID 27288928)
- [Curcumin analog co-treated with Hydrogels] inhibits the reaction [Aflatoxin B1 affects urate metabolic process] (PMID 27288928)
- Curcumin analog inhibits the reaction [Copper Sulfate results in decreased urate metabolic process], in Serum (PMID 30431687)
- Curcumin analog inhibits the reaction [[Copper Sulfate results in decreased urate metabolic process] which results in increased abundance of Urea], in Serum (PMID 30431687)
- Curcumin analog inhibits the reaction [[Copper Sulfate results in decreased urate metabolic process] which results in increased abundance of Uric Acid], in Serum (PMID 30431687)
- Curcumin inhibits the reaction [Colistin affects urate metabolic process], in Serum (PMID 30138604)
- Curcumin inhibits the reaction [Copper Sulfate results in decreased urate metabolic process], in Serum (PMID 30431687)
- Curcumin inhibits the reaction [[Copper Sulfate results in decreased urate metabolic process] which results in increased abundance of Uric Acid], in Serum (PMID 30431687)
- Curcumin inhibits the reaction [sodium arsenite affects urate metabolic process], in Plasma (PMID 18809455)
- Curcumin inhibits the reaction [[Tartrazine affects urate metabolic process] which results in increased abundance of Uric Acid], in Serum (PMID 28239801)
- Curcumin inhibits the reaction [[decamethrin affects urea cycle] which results in increased abundance of Urea], in Serum (PMID 31454128)
- [Sitagliptin Phosphate co-treated with Curcumin] inhibits the reaction [[decamethrin affects urea cycle] which results in increased abundance of Urea], in Serum (PMID 31454128)
- [Arsenic Trioxide co-treated with Curcumin] inhibits the reaction [[Cisplatin affects urea metabolic process] which results in increased abundance of Urea], in Urine (PMID 31612257)
- [Arsenic Trioxide co-treated with Curcumin] inhibits the reaction [[Cisplatin affects urea metabolic process] which results in increased abundance of Urea], in Serum (PMID 31612257)
- Curcumin inhibits the reaction [[Cisplatin affects urea metabolic process] which results in increased abundance of Urea], in Serum (PMID 31612257)
- Curcumin inhibits the reaction [[Cisplatin affects urea metabolic process] which results in increased abundance of Urea], in Urine (PMID 31612257)
- Curcumin inhibits the reaction [[Fenitrothion affects urea metabolic process] which results in increased abundance of Urea], in Serum (PMID 34802538)
- Curcumin inhibits the reaction [[Tartrazine affects urea metabolic process] which results in increased abundance of Urea], in Serum (PMID 28239801)
- Curcumin promotes the reaction [Arsenic Trioxide inhibits the reaction [[Cisplatin affects urea metabolic process] which results in increased abundance of Urea]], in Serum (PMID 31612257)
- Curcumin inhibits the reaction [sodium arsenite affects uterine gland development], in Uterus (PMID 31199764)
- Curcumin inhibits the reaction [Fructose promotes the reaction [Phenylephrine results in increased vasoconstriction]], in Aorta (PMID 25268984)
